Metabolic defects provide a spark for the epigenetic switch in cancer
Metabolic defects provide a spark for the epigenetic switch in cancer. Michael J Hitchler, et al. Free Radic Biol Med. ;47(2):115-127. PMC2728018, F7

(A) Tumor cells increase their production of GSH to counter mitochondrially derived oxidants such as O2•− and H2O2. To sustain GSH production, cancer cells divert metabolites away from the methionine cycle into the transsulfuration pathway, resulting in decreased SAM production. (B) Aberrant production of oxidants creates an atypical redox state by decreasing the GSH/GSSG ratio which affects the activities of SAM synthetases, DNMTs and HMTs. (C) The increased Glc (glucose) consumption of the Warburg effect decreases the NAD+/NADH ratio and produces Pyr (pyruvate). Decreasing this ratio creates an environment that inhibits the activity of sirtuins, and liberates genes from their negative regulation. (D) Oxidation of glutamine (Gln), and dysfunctional electron transport, alters the flow of α-KG (α-ketoglutarate) and Suc (succinate) metabolites within the Krebs cycle. These metabolites can then influence transcription in the nucleus by affecting the activity of KDMs (lysine demethylases).
